Disease: Congenital nongoitrous hypothyroidism (CHNG)
KEGG disease H00250
Category: Endocrine and metabolic disease

Congenital nongoitrous hypothyroidism (CHNG) is characterized as resistance to thyroid-stimulating hormone (TSH) causing increased levels of plasma TSH and low levels of thyroid hormone which is essential for early brain development. The neonatal screening can avoid the poor prognosis of hypothyroidism.

[Genes]
  (CHNG1) TSHR (thyroid stimulating hormone receptor)
  (CHNG2) PAX8 (paired box 8)
  (CHNG4) TSHB (thyroid stimulating hormone subunit beta)
  (CHNG5) NKX2-5 (NK2 homeobox 5)
  (CHNG6) THRA (thyroid hormone receptor alpha)
  (CHNG7) TRHR (thyrotropin releasing hormone receptor)
  (CHNG8) TBL1X (transducin beta like 1 X-linked)
  (CHNG9) IRS4 (insulin receptor substrate 4)

[Pathways]
  Neuroactive ligand-receptor interaction (hsa04080)
  Thyroid hormone synthesis (hsa04918)
  Regulation of lipolysis in adipocytes (hsa04923)

[Networks]
  TRH-TSH-TH signaling (nt06322)
  Hormone/cytokine signaling (nt06325)

[Drugs]
  Levothyroxine sodium
  Liothyronine sodium

[Classification]
  Human diseases in ICD-11 classification > 05 Endocrine, nutritional or metabolic diseases > Endocrine diseases > Disorders of the thyroid gland or thyroid hormones system > 5A00  Hypothyroidism
  Pathway-based classification of diseases > Endocrine system > nt06322  TRH-TSH-TH signaling
  Pathway-based classification of diseases > Endocrine system > nt06325  Hormone/cytokine signaling

[Cross-references]
  ICD-11: 5A00.01
  MeSH: D003409
  OMIM: 275200 218700 275100 225250 614450 618573 301033 301035

[References]
  Gruters A and Krude H. Update on the management of congenital hypothyroidism. Horm Res 68 Suppl 5:107-11 (2007) doi:10.1159/000110591
  Park SM and Chatterjee VK. Genetics of congenital hypothyroidism. J Med Genet 42:379-89 (2005) doi:10.1136/jmg.2004.024158
  Peters C et al. DIAGNOSIS OF ENDOCRINE DISEASE: Congenital hypothyroidism: update and perspectives Eur J Endocrinol 179:R297-R317 (2018) doi:10.1530/EJE-18-0383
  Sunthornthepvarakul T et al. Brief report: resistance to thyrotropin caused by mutations in the thyrotropin-receptor gene. N Engl J Med 332:155-60 (1995) PMID:7528344 [CHNG1]
  Macchia PE et al. PAX8 mutations associated with congenital hypothyroidism caused by thyroid dysgenesis. Nat Genet 19:83-6 (1998) PMID:9590296 [CHNG2]
  Hayashizaki Y et al. Thyroid-stimulating hormone (TSH) deficiency caused by a single base substitution in the CAGYC region of the beta-subunit. EMBO J 8:2291-6 (1989) PMID:2792087 [CHNG4]
  Dentice M et al. Missense mutation in the transcription factor NKX2-5: a novel molecular event in the pathogenesis of thyroid dysgenesis. J Clin Endocrinol Metab 91:1428-33 (2006) PMID:16418214 [CHNG5]
  Tylki-Szymanska A et al. Thyroid hormone resistance syndrome due to mutations in the thyroid hormone receptor alpha gene (THRA). J Med Genet 52:312-6 (2015) PMID:25670821 [CHNG6]
  Collu R et al. A novel mechanism for isolated central hypothyroidism: inactivating mutations in the thyrotropin-releasing hormone receptor gene. J Clin Endocrinol Metab 82:1561-5 (1997) PMID:9141550 [CHNG7]
  Garcia M et al. Central Hypothyroidism and Novel Clinical Phenotypes in Hemizygous Truncation of TBL1X. J Endocr Soc 3:119-128 (2019) PMID:30591955 [CHNG8]
  Heinen CA et al. Mutations in IRS4 are associated with central hypothyroidism. J Med Genet 55:693-700 (2018) PMID:30061370 [CHNG9]
